Dipyrone
Chlorocebus aethiops, Comparative Toxicogenomics Database, MeSH D004177

Dipyrone results in decreased activity of protein:
- PTGS1 (PMID 11852909)
